Relations of Homo sapiens NLRP10 in Comparative Toxicogenomics Database, through Pathway Commons
Pathway Commons computed the links between genes from records about chemicals. Many just mean that two genes share a chemical or a treatment in the cited papers.

NLRP10 controls expression of CCL2 [PMID 29501574]; CCL5 [PMID 29501574]; CCR2 [PMID 29501574]; CXCL1 [PMID 29501574]; CXCL8 [PMID 29501574]; IL17A [PMID 29501574]; IL18 [PMID 29501574]; IL1B [PMID 29501574]; IL6 [PMID 29501574]; NFKBIA [PMID 29501574]; RELA [PMID 29501574]; STAT3 [PMID 29501574].
NLRP10 is affected by 2-palmitoylglycerol [PMID 37199045]; CGP 52608 [PMID 28238834]; Lactic Acid [PMID 30851411]; benzo[a]pyrene [PMID 27901495]; bisphenol A [PMID 25181051, 29275510, 32156529]; cadmium atom [PMID 33559965, 35301059]; diallyl disulfide [PMID 36758788]; ethylparaben [PMID 37690743]; nickel sulfate [PMID 22714537]; pentachlorophenol [PMID 35550411]; potassium chromate [PMID 22714537]; sodium dodecyl sulfate [PMID 31734321].
NLRP10 is in a complex with RORA.